MNXR144050: reaction in the MetaNetX namespace

Reaction: 4-coumaroyl-3',4'-dihydroxyphenyllactate (MNXM10183) + a reduced flavin (MNXM728238) + O2 (MNXM735438) = an oxidized flavin (MNXM729100) + (R)-rosmarinate (MNXM731509) + H2O (WATER)
Not balanced or not checked.
Compounds:
- 4-coumaroyl-3',4'-dihydroxyphenyllactate (MNXM10183; metacycM:CPD-6978), C18H15O7, charge -1, SMILES O=C(/C=C/C1=CC=C(O)C=C1)O[C@H](CC1=CC(O)=C(O)C=C1)C(=O)[O-]
- a reduced flavin (MNXM728238; chebi:62787), C12H11N4O2*, charge 0, SMILES [*]N1C2=CC(C)=C(C)C=C2NC2=C1NC(=O)NC2=O
- O2 (MNXM735438; chebi:15379), O2, charge 0, SMILES O=O
- an oxidized flavin (MNXM729100; chebi:60531), C12H8N4O2*, charge -1, SMILES [*]N1C2=CC(C)=C(C)C=C2N=C2C(=O)[N-]C(=O)N=C21
- (R)-rosmarinate (MNXM731509; chebi:71493), C18H15O8, charge -1, SMILES O=C(/C=C/C1=CC=C(O)C(O)=C1)O[C@H](CC1=CC(O)=C(O)C=C1)C(=O)[O-]
- H2O (WATER; mnx:WATER), H2O, charge 0, SMILES [H]O[H]
EC numbers: 1.14.14

The same reaction in each source database:
- MetaCyc RXN-7631: 4-coumaroyl-3',4'-dihydroxyphenyllactate + a reduced [NADPH-hemoprotein reductase] + dioxygen => (R)-rosmarinate + an oxidized [NADPH-hemoprotein reductase] + H2O
